Possible Homo sapiens genes, matched automatically to the figure's text: PIK3R5, PIK3CB, MAPK8, MAPK1, PIK3R4, PIK3CD, MAPK3, PIK3R6, MAPK10, GPER1, SP1, SMPD1, FOSL2, JUND, MAPK12, MAPK13, PIK3CG, JUN, JUNB, PIK3CA, FOS, PIK3R3, MAPK9, FOSL1, FOSB, MAPK14, MAPK11

Caption: Estrogen pathway and cervical carcinogenesis. (a) Estrogen pathway. Estrogen binds to its cytosolic/nuclear receptors (ERα and ERβ) and membrane receptor GPR30 to exert its functions. Estrogen binds to ERs in the cytoplasm and induces ER homo- or hetero-dimerization. Estrogen-bound ERs then translocate to the nucleus, where they activate or repress target genes by two different mechanisms: classical pathway: ER binds to ERE and modulates target genes, and non-classical pathway: ER binds to AP1 or Sp1 transcription factors associated with their recognition sites in enhancer elements and modifies their function. Estrogen also binds to the membraneous receptor GPR30, a member of the G-protein coupled receptor family, and rapidly transduces various signaling pathways including but not limited to phosphatidyl inositol 3-kinase (PI3K), mitogen-activated protein kinase (MAPK), and Ca2+signaling (non-genomic pathway). (b) Progressive disease leading to cervical cancer. It is believed that the multipotent reserve cells present in the transformation zone of the cervix are the progenitor cell type for cervical cancer. High-risk HPVs (HR-HPVs), such as HPV-16, infect and persist in these cells, and promote their aberrant squamous differentiation, which leads to atypical squamous metaplasia (ASM). ASM can progress to cervical intraepithelial neoplasia (CIN) grade 1–3 and eventually cervical cancer. This progressive neoplastic disease process normally takes over a decade following initial HPV infection before culminating in frank cancer. In most women, cervical disease spontaneously resolves prior to the development of cervical cancer.
Paper: Estrogen and ERα: Culprits in Cervical Cancer?. Sang-Hyuk Chung, et al. Trends Endocrinol Metab. ;21(8):504-511. PMC2914219, F1
Pathway figure: Estrogen pathway and cervical carcinogenesis
